# Neuralgia, Iliohypogastric Nerve
Organism: Homo sapiens
Source: DisGeNet, disease

Members (15):
- AGER, CACNA2D1, CXCR4, CYP17A1, GAL, GFRA1, GRM5, HMGB1, HTR2C, NTRK1, OPRM1, SCN10A, SCN9A, TAC1, TNF